C1y-C2y:*-*:C1x+C8y+N1y-C1x+C8y+N2y; N1y-N2y:*-*:C1a+C1x+C1y-C1a+C1x+C2y
KEGG reaction class RC03606 (atom-type changes at the reaction centre, the different atoms and the matched atoms)

Substrate-product pairs
* (S)-6-Hydroxynicotine / 5-(6-Hydroxypyridin-3-yl)-1-methyl-3,4-dihydro-2H-pyrrol-1-ium
* (R)-6-Hydroxynicotine / 5-(6-Hydroxypyridin-3-yl)-1-methyl-3,4-dihydro-2H-pyrrol-1-ium

Reactions
* (S)-6-Hydroxynicotine + Oxygen <=> 5-(6-Hydroxypyridin-3-yl)-1-methyl-3,4-dihydro-2H-pyrrol-1-ium + Hydrogen peroxide (R13642)
* (R)-6-Hydroxynicotine + Oxygen <=> 5-(6-Hydroxypyridin-3-yl)-1-methyl-3,4-dihydro-2H-pyrrol-1-ium + Hydrogen peroxide (R13644)

Pathways
* Nicotinate and nicotinamide metabolism (rn00760)
* Metabolic pathways (rn01100)
* Microbial metabolism in diverse environments (rn01120)

Orthologs
* (S)-6-hydroxynicotine oxidase [EC:1.5.3.5] (K19826)
* (R)-6-hydroxynicotine oxidase [EC:1.5.3.6] (K19890)
